Intetumumab (USAN/INN)
KEGG drug D09631

[Properties]
- Formula: C6468H10008N1744O2006S40
- Exact mass: 145488.3556
- Mol weight: 145577.83
- Type: Peptide Monoclonal antibody
- Sequence: (Heavy chain) QVQLVESGGG VVQPGRSRRL SCAASGFTFS RYTMHWVRQA PGKGLEWVAV ISFDGSNKYY VDSVKGRFTI SRDNSENTLY LQVNILRAED TAVYYCAREA RGSYAFDIWG QGTMVTVSSA STKGPSVFPL APSSKSTSGG TAALGCLVKD YFPEPVTVSW NSGALTSGVH TFPAVLQSSG LYSLSSVVTV PSSSLGTQTY ICNVNHKPSN TKVDKKVEPK SCDKTHTCPP CPAPELLGGP SVFLFPPKPK DTLMISRTPE VTCVVVDVSH EDPEVKFNWY VDGVEVHNAK TKPREEQYNS TYRVVSVLTV LHQDWLNGKE YKCKVSNKAL PAPIEKTISK AKGQPREPQV YTLPPSRDEL TKNQVSLTCL VKGFYPSDIA VEWESNGQPE NNYKTTPPVL DSDGSFFLYS KLTVDKSRWQ QGNVFSCSVM HEALHNHYTQ KSLSLSPGK (Light chain) EIVLTQSPAT LSLSPGERAT LSCRASQSVS SYLAWYQQKP GQAPRLLIYD ASNRATGIPA RFSGSGSGTD FTLTISSLEP EDFAVYYCQQ RSNWPPFTFG PGTKVDIKRT VAAPSVFIFP PSDEQLKSGT ASVVCLLNNF YPREAKVQWK VDNALQSGNS QESVTEQDSK DSTYSLSSTL TLSKADYEKH KVYACEVTHQ GLSSPVTKSF NRGEC (Disulfide bridge: H22-H96, H146-H202, H263-H323, H369-H427, H228-H'228, H231-H'231, L23-L88, L135-L195, H222-L215)

[Efficacy]
- Antineoplastic, Angiogenesis inhibitor

[Targets]
- ITGAV (CD51)

[Pathways of the targets]
- Focal adhesion (hsa04510)
- ECM-receptor interaction (hsa04512)
- Cell adhesion molecule (CAM) interaction (hsa04514)

[Classification]
- Target-based classification of drugs > Cell surface molecules and ligands > Cell adhesion molecules: other families > Integrins > ITGAV (CD51)

[Comment]
- Treatment of solid tumors

[Cross-references]
- CAS: 725735-28-4
- PubChem: 124490371
- » Japanese version   » Back
